Ligand: canlitinib
Type: synthetic organic

Targets:
- AXL receptor tyrosine kinase [AXL] (inhibitor, inhibition; pIC50 9.6; human)
- kinase insert domain receptor [KDR] (inhibitor, inhibition; pIC50 9.4; human)